trans,trans-2,3,4,5-tetradehydroacyl-CoA (Homo sapiens): relations recorded in HumanCyc
These relations were computed from reaction records, so a cited paper may support only one of the underlying steps.

trans,trans-2,3,4,5-tetradehydroacyl-CoA is produced from (3E,5Z)-dienoyl-CoA(4-).